MNXR105812: Y+LAT2 Utilized transport

Reaction: Na(+) (MNXM27) [side 1] + L-isoleucine (MNXM728337) [side 1] + L-serine (MNXM737787) [side 2] = Na(+) (MNXM27) [side 2] + L-isoleucine (MNXM728337) [side 2] + L-serine (MNXM737787) [side 1]
Mass and charge balanced. Transport between compartments.
Compounds:
- Na(+) (MNXM27; chebi:29101), Na, charge 1, SMILES [Na+]
- L-isoleucine (MNXM728337; chebi:58045), C6H13NO2, charge 0, SMILES CC[C@H](C)[C@H]([NH3+])C(=O)[O-]
- L-serine (MNXM737787; chebi:33384), C3H7NO3, charge 0, SMILES [NH3+][C@@H](CO)C(=O)[O-]

The same reaction in each source database:
- BiGG r1900 (Y+LAT2 Utilized transport): L-Isoleucine [cytosol] + Sodium [cytosol] + L-Serine [extracellular] = L-Serine [cytosol] + L-Isoleucine [extracellular] + Sodium [extracellular]
- VMH r1900: Sodium [extracellular] + L-serine [cytosol] + L-isoleucine [extracellular] => Sodium [cytosol] + L-serine [extracellular] + L-isoleucine [cytosol]
